Selenocysteinyl-tRNA(Sec) biosynthesis in Yersinia pestis

Class: Aminoacyl-tRNA biosynthesis

Sub-pathway: L-seryl-tRNA(Sec) from L-serine and tRNA(Sec)
Step 1 of 1: Serine--tRNA ligase, gene serS (YPO1379), UniProt Q8ZGC4, EC 6.1.1.11
  tRNA(Ser) + L-serine + ATP = L-seryl-tRNA(Ser) + AMP + diphosphate + H(+) [RHEA:12292]
  tRNA(Sec) + L-serine + ATP = L-seryl-tRNA(Sec) + AMP + diphosphate + H(+) [RHEA:42580]
  Location: Cytoplasm
  Evidence for the pathway: by sequence model

Sub-pathway: selenocysteinyl-tRNA(Sec) from L-seryl-tRNA(Sec) (bacterial route)
Step 1 of 1: L-seryl-tRNA(Sec) selenium transferase, gene selA (YPO4054), UniProt Q8Z9Y1, EC 2.9.1.1
  L-seryl-tRNA(Sec) + selenophosphate + H(+) = L-selenocysteinyl-tRNA(Sec) + phosphate [RHEA:22728]
  Cofactors: pyridoxal 5'-phosphate
  Location: Cytoplasm
  Function: Converts seryl-tRNA(Sec) to selenocysteinyl-tRNA(Sec) required for selenoprotein biosynthesis.
  Evidence for the pathway: by sequence model
